# Protransforming growth factor alpha (gene TGFA, UniProt P01135, HMDBP12416)

Organism: Homo sapiens
Specific function: TGF alpha is a mitogenic polypeptide that is able to bind to the EGF receptor/EGFR and to act synergistically with TGF beta to promote anchorage-independent cell proliferation in soft agar.

## Pathways
Colorectal cancer (map05210); EGFR tyrosine kinase inhibitor resistance (map01521); ErbB signaling pathway (map04012); Estrogen signaling pathway (map04915); Glioma (map05214); Hepatocellular carcinoma (map05225); MAPK signaling pathway (map04010); Non-small cell lung cancer (map05223); Pancreatic cancer (map05212); PI3K-Akt signaling pathway (map04151); Prostate cancer (map05215); Ras signaling pathway (map04014); Renal cell carcinoma (map05211)

## Associated metabolites
Agar

## Gene Ontology
Biological process: regulation of transcription from RNA polymerase II promoter; positive regulation of epidermal growth factor-activated receptor activity; membrane organization; COPII vesicle coating; positive regulation of mitotic nuclear division; ER to Golgi vesicle-mediated transport; negative regulation of epidermal growth factor receptor signaling pathway; MAPK cascade; positive regulation of epithelial cell proliferation; activation of MAPK activity; positive regulation of cell division; signal transduction; positive regulation of cell proliferation; epidermal growth factor receptor signaling pathway; intracellular signal transduction; positive regulation of protein kinase B signaling cascade
Cellular component: cytoplasmic vesicle; integral to membrane; extracellular region; perinuclear region of cytoplasm; basolateral plasma membrane; clathrin-coated endocytic vesicle membrane; endoplasmic reticulum-Golgi intermediate compartment membrane; ER to Golgi transport vesicle membrane; cell surface; extracellular space; plasma membrane; endoplasmic reticulum membrane
Molecular function: growth factor activity; epidermal growth factor receptor binding

## References
PMID 14702039, PMID 15815621, PMID 15489334, PMID 6088071, PMID 2464748, PMID 8224876, PMID 8100397, PMID 10552925, PMID 2907605, PMID 1632509, PMID 8910478, PMID 10230395, PMID 2261437, PMID 2050136, PMID 8338831, PMID 10523832, PMID 10066034, PMID 17607000, PMID 18757723